Relations of Homo sapiens PRDM8 in Comparative Toxicogenomics Database, through Pathway Commons
Gene-to-gene relations here were derived automatically, often by joining two papers through a shared chemical. They need not mean that one gene acts on the other.

PRDM8 has its expression controlled by TGFB1 [PMID 30165855].
PRDM8 is affected by 17beta-estradiol [PMID 30165855]; 2-methylcholine [PMID 21179406]; Arsenic Trioxide [PMID 15894607]; CGP 52608 [PMID 28238834]; N(alpha)-methyl-L-tryptophan [PMID 31054353]; Resveratrol [PMID 23557933]; aflatoxin B1 [PMID 27153756]; aldehyde [PMID 25014914]; all-trans-retinoic acid [PMID 15894607, 33167477]; amiodarone [PMID 19774075]; aristolochic acid A [PMID 33212167]; arsenite(3-) [PMID 23974009]; benzo[a]pyrene [PMID 27901495, 32234424]; butanal [PMID 26079696]; cyclosporin A [PMID 27989131]; cytarabine [PMID 21198554]; doxorubicin [PMID 29803840]; methylisothiazolinone [PMID 31629900]; pentanal [PMID 26079696]; propanal [PMID 26079696]; sodium arsenite [PMID 29301061, 34032870]; sunitinib [PMID 31533062]; temozolomide [PMID 31758290]; triclosan [PMID 30510588]; valproic acid [PMID 29154799].
PRDM8 is in a complex with RORA.